MNXR159299: 2-lysophosphatidylcholine O-acyl transferase (18:1(9Z)/18:3(9Z,12Z,15Z))

Reaction: 1-18:1(9Z)-2-lysophosphatidylcholine + (9Z,12Z,15Z)-octadecatrienoyl-CoA = Phosphatidylcholine(18:1(9Z)/18:3(9Z,12Z,15Z)) + CoA
Not balanced or not checked.
Compounds:
- 1-18:1(9Z)-2-lysophosphatidylcholine (MNXM1091652; biggM:1agpc181)
- (9Z,12Z,15Z)-octadecatrienoyl-CoA (MNXM1104785; chebi:74034), C39H60N7O17P3S, charge -4, SMILES CC/C=C\C/C=C\C/C=C\CCCCCCCC(=O)SCCNC(=O)CCNC(=O)[C@H](O)C(C)(C)COP(=O)([O-])OP(=O)([O-])OC[C@H]1O[C@@H](N2C=NC3=C2N=CN=C3N)[C@H](O)[C@@H]1OP(=O)([O-])[O-]
- Phosphatidylcholine(18:1(9Z)/18:3(9Z,12Z,15Z)) (MNXM1093767; biggM:pc1819Z183n3)
- CoA (MNXM727276; chebi:57287), C21H32N7O16P3S, charge -4, SMILES CC(C)(COP(=O)([O-])OP(=O)([O-])OC[C@H]1O[C@@H](N2C=NC3=C2N=CN=C3N)[C@H](O)[C@@H]1OP(=O)([O-])[O-])[C@@H](O)C(=O)NCCC(=O)NCCS

The same reaction in each source database:
- BiGG LPCAT_OLE_ALNA_sn2_c (2-lysophosphatidylcholine O-acyl transferase (18:1(9Z)/18:3(9Z,12Z,15Z))): Coenzyme A + Phosphatidylcholine(18:1(9Z)/18:3(9Z,12Z,15Z)) = Alpha-Linolenoyl-CoA + 1-18:1(9Z)-2-lysophosphatidylcholine
